Il16: innate immunity interactions
Curated in InnateDB. Organism: Mus musculus.

- Cacna1c interacts with Il16 (physical association). two hybrid array, PMID 10479680; two hybrid, PMID 10479680; pull down, PMID 10479680
- Cd4 interacts with Il16 (physical association). pull down, PMID 10438516
- Cleavage reaction involving CASP3 and Il16 (protein cleavage; CASP3 as enzyme, Il16 as enzyme target). protease assay, PMID 10479680
- Grin2a interacts with Il16 (physical association). two hybrid array, PMID 10479680; anti bait coimmunoprecipitation, PMID 10479680
- Il16 interacts with Kcnd1 (physical association). two hybrid array, PMID 10479680; two hybrid, PMID 10479680
- Il16 interacts with Kcnj2 (physical association). two hybrid array, PMID 10479680; two hybrid, PMID 10479680
- KCNJ15 interacts with Il16 (physical association). two hybrid array, PMID 10479680; two hybrid, PMID 10479680; pull down, PMID 10479680
- Kcnj4 interacts with Il16 (physical association). two hybrid, PMID 10479680